Schematic representation of the difference between Ctenopharyngodon idella melanoma differentiation-associated gene 5 (CiMDA5) and C
MDA5 Induces a Stronger Interferon Response than RIG-I to GCRV Infection through a Mechanism Involving the Phosphorylation and Dimerization of IRF3 and IRF7 in CIK Cells. Quanyuan Wan, et al. Front Immunol. 2017;8:189. PMC5323377, F10

Schematic representation of the difference between Ctenopharyngodon idella melanoma differentiation-associated gene 5 (CiMDA5) and C. idella retinoic acid-inducible gene I (CiRIG-I) in inducing grass carp IFNs (CiIFN) genes. The red arrows indicate the RIG-I pathway, while yellow arrows indicate the MDA5 pathway. Under grass carp reovirus (GCRV) infection, CiMDA5 and CiRIG-I facilitate the holistic phosphorylation levels of grass carp IFN regulatory factor 3 (CiIRF3) and CiIRF7. Both CiMDA5 and CiRIG-I enhance heterodimerization of CiIRF3 and CiIRF7. Differently, CiMDA5 facilitates but CiRIG-I weakens the threonine phosphorylation level of CiIRF7, which results in the status that CiMDA5 facilitates but CiRIG-I weakens the homodimerization of CiIRF7. This mechanism explains that CiMDA5 induces a stronger CiIFN-I response than CiRIG-I under GCRV infection in Ctenopharyngodon idella kidney cells.

Candidate Homo sapiens genes, from OCR of the figure and alias matching: IRF7, IRF3, FN1
